Kinetic measurements of one enzymatic reaction (part 1 of 3)
Arabidopsis thaliana: apyrase (EC 3.6.1.5), HSP90-7 (Q9STX5). Source: A highly charged region in the middle domain of plant endoplasmic reticulum (ER)-localized heat-shock protein 90 is required for resistance to tunicamycin or high calcium-induced ER stresses (PMID 25297550).
  ATP + H2O => ADP + Phosphate; rate law Michaelis-Menten; recombinant; pH 7.5; kcat 0.03767 ± 0.002833 s^-1, kcat/Km(ATP) 49 ± 15.17 M^-1 s^-1, concentration(ATP) 0 to 0.005 M, Km(ATP) 0.00077 ± 0.00018 M
  ATP + H2O => Phosphate + ADP; concentration(ATP) 0 to 0.005 M, Km(ATP) 0.00044 ± 0.00011 M, kcat 0.039 ± 0.0025 s^-1, kcat/Km(ATP) 89 ± 27.83 M^-1 s^-1
Arabidopsis thaliana: catalysing transmembrane movement of substances (EC 3.6.3), SMXL4 (Q9SZR3). Source: Nuclear-localized AtHSPR links abscisic acid-dependent salt tolerance and antioxidant defense in Arabidopsis (PMID 26603028).
  ATP + H2O => Phosphate + ADP; rate law Michaelis-Menten; recombinant; pH 7.4, 37 °C; concentration(unknown compound) 0.018 mg/ml, Km(ATP) 0.000348 ± 4.8e-05 M, concentration(ATP) 0 to 0.0015 M, Vmax 2.139e-07 ± 4.444e-08 mol s^-1 g^-1, kcat 0.002833 ± 0.0005 s^-1
Arabidopsis thaliana: vesicle-fusing ATPase (EC 3.6.4.6), SKD1 (Q9ZNT0). Source: The AAA-type ATPase AtSKD1 contributes to vacuolar maintenance of Arabidopsis thaliana (PMID 20663085).
  H2O + ATP => Phosphate + ADP; rate law Michaelis-Menten; recombinant; pH 7.8, 30 °C; Vmax 2.95e-05 ± 4.5e-06 katal g^-1, Km(ATP) 0.000266 ± 0.000164 M, concentration(ATP) 0 to 0.002 M
  ATP + H2O => Phosphate + ADP
Arabidopsis thaliana: magnesium chelatase (EC 6.6.1.1), CHLI1 (P16127). Source: The CHLI1 subunit of Arabidopsis thaliana magnesium chelatase is a target protein of the chloroplast thioredoxin (PMID 17472958).
  ATP + H2O => Phosphate + ADP; cofactor Mg2+; recombinant; 25 °C; Vmax 9.167e-07 mol s^-1 g^-1, concentration(unknown compound) 1e-06 M, concentration(Mg2+) 0.016 M, Km(ATP) 0.00046 M, concentration(ATP) 0 to 0.003 M
Arabidopsis thaliana: magnesium chelatase (EC 6.6.1.1), CHLI2 (Q5XF33). Source: Functional analysis of Arabidopsis thaliana isoforms of the Mg-chelatase CHLI subunit (PMID 18846282).
  H2O + ATP => Phosphate + ADP; cofactor Mg2+; recombinant; 25 °C; concentration(unknown compound) 2e-06 M, concentration(Mg2+) 0.016 M, Km(ATP) 0.00129 ± 0.00038 M, Vmax 4.633e-07 ± 4.833e-08 mol s^-1 g^-1
Arabidopsis thaliana: H+-exporting ATPase (EC 7.1.2.1), AHA2 (P19456). Source: Purification of a histidine-tagged plant plasma membrane H+-ATPase expressed in yeast (PMID 9473454).
  ATP + H2O => ADP + Phosphate; cofactor Mg2+; rate law Michaelis-Menten; recombinant; pH 7, 30 °C; concentration(Mg2+) 0.01 M, Vmax 7.55e-05 mol s^-1 g^-1, concentration(ATP) 4e-05 to 0.005 M, Km(ATP) 0.00128 M
  H2O + ATP => Phosphate + ADP; cofactor Mg2+; rate law Michaelis-Menten; recombinant; pH 7, 30 °C; Vmax 0.0001088 mol s^-1 g^-1, Km(ATP) 0.00106 M, concentration(ATP) 4e-05 to 0.005 M, concentration(Mg2+) 0.01 M
  H2O + ATP => ADP + Phosphate; cofactor Mg2+; rate law Michaelis-Menten; recombinant; pH 7, 30 °C; concentration(ATP) 4e-05 to 0.005 M, Km(ATP) 0.00065 M, Vmax 0.0003687 mol s^-1 g^-1, concentration(Mg2+) 0.01 M
  ATP + H2O => Phosphate + ADP; cofactor Mg2+; rate law Michaelis-Menten; recombinant; pH 7, 30 °C; Km(ATP) 0.00034 M, concentration(ATP) 4e-05 to 0.005 M, Vmax 7.417e-05 mol s^-1 g^-1, concentration(Mg2+) 0.01 M
  ATP + H2O => Phosphate + ADP; cofactor Mg2+; rate law Michaelis-Menten; recombinant; pH 7, 30 °C; concentration(Mg2+) 0.01 M, Km(ATP) 0.0003 M, Vmax 0.0001542 mol s^-1 g^-1, concentration(ATP) 0.005 M
Bacillus PS3: H+-transporting two-sector ATPase (EC 7.1.2.2), atpD (P07677), atpA (P09219). Source: Highly coupled ATP synthesis by F1-ATPase single molecules (PMID 15716957).
  ATP + H2O => Phosphate + ADP; rate law Michaelis-Menten; pH 7; Vmax 4.5 Hz, Km(ATP) 3.3e-06 M, concentration(ATP) 0.0002 to 0.002 M
Bacillus PS3: H+-transporting two-sector ATPase (EC 7.1.2.2), atpA (P09219), atpD (P07677). Source: Highly coupled ATP synthesis by F1-ATPase single molecules (PMID 15716957).
  ATP + H2O => ADP + Phosphate; rate law Michaelis-Menten; pH 7; Km(ATP) 2.1e-06 M, concentration(ATP) 0.0002 to 0.002 M, Vmax 4.9 Hz
Bacillus megaterium: H+-transporting two-sector ATPase (EC 7.1.2.2). Source: Fluoride inhibition of proton-translocating ATPases of oral bacteria (PMID 2889674).
  ATP + H2O => ADP + Phosphate; inhibited by F-; concentration(ATP) 0.005 M, concentration(F-) 0 to 0.02 M, IC50(F-) 0.02 M
Bacillus subtilis: adenosinetriphosphatase (EC 3.6.1.3). Source: Membrane ATPase of Bacillus subtilis. I. Purification and properties (PMID 148910).
  H2O + ATP => ADP + Phosphate; pH 7.5; Km(ATP) 0.0013 M, concentration(ATP) 0.002 M
Bacillus subtilis: catalysing transmembrane movement of substances (EC 3.6.3), bmrA (O06967). Source: Characterization of YvcC (BmrA), a multidrug ABC transporter constitutively expressed in Bacillus subtilis (PMID 15182191).
  H2O + ATP => Phosphate + ADP; rate law Hill Cooperativity; recombinant; pH 8, 37 °C; Vmax 0.0001167 mol s^-1 g^-1, Hill coefficient(ATP) 1.37 ± 0.06, concentration(unknown compound) 5e-06 g, concentration(ATP) 3.5e-05 to 0.0075 M
  H2O + ATP => ADP + Phosphate; inhibited by ortho-Vanadate
Bacillus subtilis: H+-transporting two-sector ATPase (EC 7.1.2.2), atpA (P37808), atpD (P37809), atpG (P37810), atpH (P37811), atpC (P37812), atpA (P37808). Source: Purification and characterization of the F1 ATPase from Bacillus subtilis and its uncoupler-resistant mutant derivatives (PMID 2888751).
  ATP + H2O => ADP + Phosphate; activated by N-Octyl-beta-D-glucoside; cofactor Mg2+; rate law Michaelis-Menten; pH 8, 37 °C; Vmax/Km(ATP) 2.348 l g^-1 s^-1, concentration(N-Octyl-beta-D-glucoside) 0.03 M, Km(ATP) 0.00077 ± 0.0001 M, Vmax 0.001808 ± 0.0001317 mol s^-1 g^-1, concentration(Mg2+) 0.0025 M, concentration(ATP) 0 to 0.005 M
  H2O + ATP => Phosphate + ADP; activated by N-Octyl-beta-D-glucoside; cofactor Mg2+; concentration(N-Octyl-beta-D-glucoside) 0.03 M, concentration(Mg2+) 0.0025 M, concentration(ATP) 0 to 0.005 M, Vmax 0.002037 ± 0.000105 mol s^-1 g^-1, Km(ATP) 0.00095 ± 9e-05 M, Vmax/Km(ATP) 2.143 l g^-1 s^-1
Bacillus subtilis: xenobiotic-transporting ATPase (EC 7.6.2.2), bmrA (O06967). Source: Conformational change induced by ATP binding in the multidrug ATP-binding cassette transporter BmrA (PMID 18215075).
  ATP + H2O => ADP + Phosphate; rate law Hill Cooperativity; pH 8, 37 °C; concentration(ATP) 0 to 0.015 M, S_half(ATP) 0.00283 ± 0.00037 M, Vmax 0.0001083 mol s^-1 g^-1, Hill coefficient(ATP) 1.33 ± 0.14
  ATP + H2O => ADP + Phosphate
  H2O + ATP => ADP + Phosphate
  H2O + ATP => Phosphate + ADP
  ATP + H2O => Phosphate + ADP; inhibited by Vanadate
  ATP + H2O => ADP + Phosphate; inhibited by Vanadate
Bacteriophage phi-13: nucleoside-triphosphatase (EC 3.6.1.15).
  H2O + ATP => ADP + Phosphate; rate law Michaelis-Menten; recombinant; pH 8, 25 °C; kcat/Km(ATP) 4000 ± 100 M^-1 s^-1, kcat 1.6 ± 0.05 s^-1, Km(ATP) 0.0004 ± 5e-05 M, concentration(ATP) 0 to 0.004 M, concentration(unknown compound) 1e-07 M
Bacteriophage phi-6: nucleoside-triphosphatase (EC 3.6.1.15).
  ATP + H2O => ADP + Phosphate; rate law Michaelis-Menten; recombinant; pH 8, 25 °C; kcat/Km(ATP) 1000 ± 300 M^-1 s^-1, kcat 0.186 ± 0.06 s^-1, Km(ATP) 0.00019 ± 3e-05 M, concentration(ATP) 0 to 0.004 M, concentration(unknown compound) 1e-07 M
Bacteriophage phi-8: nucleoside-triphosphatase (EC 3.6.1.15).
  ATP + H2O => Phosphate + ADP; rate law Michaelis-Menten; recombinant; pH 8, 25 °C; kcat 0 ± 0.05 s^-1, concentration(unknown compound) 1e-07 M, concentration(ATP) 0 to 0.004 M
Bamboo mosaic virus: RNA helicase (EC 3.6.4.13), O37174. Source: Mutational analysis of a helicase motif-based RNA 5'-triphosphatase/NTPase from bamboo mosaic virus (PMID 17585982).
  H2O + ATP => Phosphate + ADP; cofactor Mg2+; rate law Michaelis-Menten; recombinant; pH 7.5, 20 °C; concentration(ATP) 0.0001 to 0.003 M, concentration(unknown compound) 1e-08 M, concentration(Mg2+) 0.005 M, kcat/Km(ATP) 4.5e-07 M s^-1, kcat 67 ± 15 s^-1, Km(ATP) 0.00015 ± 3.5e-05 M
  ATP + H2O => ADP + Phosphate; cofactor Mg2+
  H2O + ATP => Phosphate + ADP; cofactor Mg2+
Bos taurus: adenylylsulfatase (EC 3.6.2.1).
  H2O + ATP => Phosphate + ADP; rate law Michaelis-Menten; recombinant; pH 5.7, 37 °C; Km(ATP) 0.00014 M, kcat 195 s^-1, concentration(ATP) 0 to 0.001 M, concentration(unknown compound) 0.012 to 0.032 mg/ml
Caenorhabditis elegans: Acting on acid anhydrides; involved in cellular and subcellular movement (EC 3.6.4), figl-1 (O16299). Source: Identification of a cysteine residue important for the ATPase activity of C. elegans fidgetin homologue (PMID 15581640).
  ATP + H2O => ADP + Phosphate; rate law Michaelis-Menten; recombinant; pH 8, 25 °C; Vmax 3.75e-06 mol s^-1 g^-1, Km(ATP) 0.00044 M, concentration(ATP) 0.0001 to 0.003 M, concentration(unknown compound) 0.024 mg/ml
  H2O + ATP => Phosphate + ADP
Canis familiaris: apyrase (EC 3.6.1.5), HSP90B1 (P41148). Source: A highly charged region in the middle domain of plant endoplasmic reticulum (ER)-localized heat-shock protein 90 is required for resistance to tunicamycin or high calcium-induced ER stresses (PMID 25297550).
  ATP + H2O => Phosphate + ADP; rate law Michaelis-Menten; recombinant; pH 7.5; concentration(ATP) 0 to 0.005 M, kcat/Km(ATP) 18.5 ± 4.5 M^-1 s^-1, Km(ATP) 6.5e-05 ± 1.3e-05 M, kcat 0.0012 ± 6.667e-05 s^-1
Clostridium thermocellum: adenosinetriphosphatase (EC 3.6.1.3), Cthe_2577 (A3DIJ8). Source: Novel triphosphate phosphohydrolase activity of Clostridium thermocellum TTM, a member of the triphosphate tunnel metalloenzyme superfamily (PMID 17303560).
  ATP + H2O => ADP + Phosphate; rate law Michaelis-Menten; recombinant; pH 8, 37 °C; Km(ATP) 2.6e-05 M, concentration(unknown compound) 3e-08 M, kcat 0.4167 s^-1, concentration(ATP) 0 to 0.0002 M
  ATP + H2O => ADP + Phosphate
Enterococcus faecium: H+-transporting two-sector ATPase (EC 7.1.2.2). Source: Fluoride inhibition of proton-translocating ATPases of oral bacteria (PMID 2889674).
  ATP + H2O => Phosphate + ADP; inhibited by F-; concentration(ATP) 0.005 M, IC50(F-) 0.012 M, concentration(F-) 0 to 0.02 M
Enterococcus hirae: adenosinetriphosphatase (EC 3.6.1.3). Source: Membrane adenosine triphosphatase from Streptococcus faecalis. Preparation and homogeneity (PMID 4244602).
  ATP + H2O => ADP + Phosphate; rate law Competitive product inhibition; pH 7.5, 38 °C; concentration(ATP) 0.001 to 0.005 M, Ki(ADP) 0.0007 M
  ATP + H2O => Phosphate + ADP; rate law Competitive product inhibition; pH 7.5, 38 °C; Ki(Phosphate) 0.01 M, concentration(Phosphate) 0.01 to 0.025 M, concentration(ATP) 0.001 to 0.005 M
  ATP + H2O => Phosphate + ADP; rate law Rapid equilibrium random; pH 7.5, 38 °C; Hill coefficient(ATP) 0.94, concentration(ATP) 0.001 to 0.005 M, Km(ATP) 0.0025 M
Escherichia coli: tRNAMet cytidine acetyltransferase (EC 2.3.1.193), tmcA (P76562). Source: The RNA acetyltransferase driven by ATP hydrolysis synthesizes N4-acetylcytidine of tRNA anticodon (PMID 18668122).
  H2O + ATP => ADP + Phosphate; rate law Michaelis-Menten; recombinant; pH 7.8; kcat 0.00807 s^-1, Km(ATP) 2.93e-06 M, concentration(ATP) 1e-07 to 0.00025 M, concentration(unknown compound) 1e-06 M, kcat/Km(ATP) 2750 M^-1 s^-1
  H2O + ATP => Phosphate + ADP; activated by Acetyl-CoA; rate law Michaelis-Menten; recombinant; pH 7.8; concentration(ATP) 1e-07 to 0.00025 M, concentration(Acetyl-CoA) 0.0002 M, kcat 0.0222 s^-1, concentration(unknown compound) 1e-06 M, Km(ATP) 3.2e-06 M, kcat/Km(ATP) 6950 M^-1 s^-1
  ATP + H2O => ADP + Phosphate; activated by tRNA(Met), Acetyl-CoA; rate law Michaelis-Menten; recombinant; pH 7.8; Km(ATP) 4.16e-06 M, kcat/Km(ATP) 7100 M^-1 s^-1, kcat 0.0295 s^-1, concentration(Acetyl-CoA) 0.0002 M, concentration(ATP) 1e-07 to 0.00025 M, concentration(unknown compound) 1e-06 M, concentration(tRNA(Met)) 2.5e-06 M
  H2O + ATP => ADP + Phosphate; activated by tRNA(Met); rate law Michaelis-Menten; recombinant; pH 7.8; concentration(unknown compound) 1e-06 M, kcat 0.0164 s^-1, Km(ATP) 2.79e-06 M, kcat/Km(ATP) 5880 M^-1 s^-1, concentration(tRNA(Met)) 2.5e-06 M, concentration(ATP) 1e-07 to 0.00025 M
Escherichia coli: Phosphoric monoester hydrolases (EC 3.1.3), cca (P06961). Source: The HD domain of the Escherichia coli tRNA nucleotidyltransferase has 2',3'-cyclic phosphodiesterase, 2'-nucleotidase, and phosphatase activities (PMID 15210699).
  H2O + ATP => ADP + Phosphate; activated by Ni2+; rate law Michaelis-Menten; recombinant; pH 7.5, 37 °C; Km(ATP) 0.00018 ± 1e-05 M, kcat/Km(ATP) 2.1e+04 M^-1 s^-1, Vmax 7.55e-05 ± 2.333e-06 mol s^-1 g^-1, concentration(Ni2+) 0.0006 M, kcat 3.78 ± 0.12 s^-1, concentration(ATP) 0.0001 to 0.01 M
  ATP + H2O => Phosphate + ADP; activated by Mg2+; inhibited by tRNA; concentration(Mg2+) 0 to 0.01 M, concentration(tRNA) 7.8e-09 M, concentration(ATP) 0.0005 M, Kd(Mg2+) 0.0001 M
  H2O + ATP => ADP + Phosphate; activated by Ni2+; inhibited by tRNA; rate law Competitive inhibition; recombinant; pH 7, 37 °C; Ki(tRNA) 2.9e-10 M, concentration(tRNA) 0 to 3e-08 M, concentration(Ni2+) 0.0001 M, concentration(ATP) 0.0005 M
Escherichia coli: endopeptidase La (EC 3.4.21.53), lon (P0A9M0). Source: The Thermoplasma acidophilum Lon protease has a Ser-Lys dyad active site (PMID 15560777).
  ATP + H2O => ADP + Phosphate; activated by Casein; pH 6.2, 60 °C; Vmax 9233 ± 200 s^-1 g^-1, Km(ATP) 0.000201 ± 4e-06 M, concentration(Casein) 5e-06 M
  ATP + H2O => Phosphate + ADP; activated by Casein
Escherichia coli: Metalloendopeptidases (EC 3.4.24), ftsH (P0AAI3). Source: Coupled kinetics of ATP and peptide hydrolysis by Escherichia coli FtsH protease (PMID 12962509).
  ATP + H2O => Phosphate + ADP; rate law Michaelis-Menten; recombinant; pH 8, 37 °C; Km(ATP) 2.3e-05 ± 3e-06 M, concentration(ATP) 0 to 0.0002 M, kcat 0.3 ± 0.01667 s^-1, concentration(unknown compound) 2e-07 M, kcat/Km(ATP) 1.3e+04 M^-1 s^-1
  ATP + H2O => ADP + Phosphate; activated by Peptide; rate law Michaelis-Menten; recombinant; pH 8, 37 °C; kcat/Km(ATP) 1.117e+04 M^-1 s^-1, kcat 0.2333 ± 0.01667 s^-1, Km(ATP) 2.1e-05 ± 3e-06 M, concentration(unknown compound) 2e-07 M, concentration(Peptide) 5e-05 M, concentration(ATP) 0 to 0.0002 M
Escherichia coli: In phosphorous-containing anhydrides (EC 3.6.1), purK (P09029), purT (P33221). Source: Structural and functional modularity of proteins in the de novo purine biosynthetic pathway (PMID 19384989).
  ATP + H2O => ADP + Phosphate
Escherichia coli: In phosphorous-containing anhydrides (EC 3.6.1), rsgA (P39286). Source: YjeQ, an essential, conserved, uncharacterized protein from Escherichia coli, is an unusual GTPase with circularly permuted G-motifs and marked burst kinetics (PMID 12220175).
  ATP + H2O => ADP + Phosphate; rate law Michaelis-Menten; recombinant; pH 7.5, 23 °C; kcat/Km(ATP) 0.8 M^-1 s^-1, concentration(ATP) 1e-05 to 0.005 M, kcat 0.0009722 ± 8.333e-05 s^-1, Km(ATP) 0.0012 ± 0.0002 M, concentration(unknown compound) 1e-06 M
Escherichia coli: Acting on acid anhydrides; involved in cellular and subcellular movement (EC 3.6.4), rho (P0AG30). Source: A bacterial transcription terminator with inefficient molecular motor action but with a robust transcription termination function (PMID 20026069).
  H2O + ATP => ADP + Phosphate; inhibited by Bicozamycin; cofactor Poly(C)
Escherichia coli: Acting on acid anhydrides; involved in cellular and subcellular movement (EC 3.6.4), rho (P0AG30). Source: A kinetic mechanism for the poly(C)-dependent ATPase of the Escherichia coli transcription termination protein, rho (PMID 6219991).
  ATP + H2O => ADP + Phosphate; cofactor Poly(C); rate law Substituted-enzyme mechanism; pH 7.7, 32 °C; concentration(unknown compound) 0.005 mg/ml, Km(Poly(C)) 3.14e-08 M, Kd(ATP) 3.7e-05 M, concentration(ATP) 4e-06 to 1e-05 M, Km(ATP) 2.4e-05 M, Vmax 0.0001067 mol s^-1 g^-1, concentration(Poly(C)) 2e-08 to 1e-07 M
  ATP + H2O => Phosphate + ADP; inhibited by Adenosine 5-O-(3-thiotriphosphate); cofactor Poly(C); rate law Competitive substrate inhibition; pH 7.7, 32 °C; concentration(Adenosine 5-O-(3-thiotriphosphate)) 0 to 3e-05 M, concentration(unknown compound) 0.005 mg/ml, concentration(Poly(C)) 1e-07 M, concentration(ATP) 5e-06 to 2e-05 M, Ki(Adenosine 5-O-(3-thiotriphosphate)) 1e-07 M
Escherichia coli: Acting on acid anhydrides; involved in cellular and subcellular movement (EC 3.6.4), rho (P0AG30). Source: Bicyclomycin and dihydrobicyclomycin inhibition kinetics of Escherichia coli rho-dependent transcription termination factor ATPase activity (PMID 7487110).
  ATP + H2O => ADP + Phosphate; cofactor Poly(C); rate law Michaelis-Menten; pH 7.9, 32 °C; concentration(Poly(C)) 2.4e-05 M, Km(ATP) 1.1e-05 ± 5e-07 M, Vmax 0.0002333 mol s^-1 g^-1, concentration(ATP) 9.1e-06 to 0.0001 M
  H2O + ATP => Phosphate + ADP; inhibited by Dihydrobicyclomycin; cofactor Poly(C); rate law Noncompetitive inhibition; pH 7.9, 32 °C; concentration(Poly(C)) 2.4e-05 M, concentration(Dihydrobicyclomycin) 0 to 9e-05 M, Ki(Dihydrobicyclomycin) 7.5e-05 M, concentration(ATP) 9e-06 to 0.0001 M
  H2O + ATP => ADP + Phosphate; inhibited by Bicozamycin; cofactor Poly(C); rate law Noncompetitive inhibition; pH 7.9, 32 °C; concentration(Poly(C)) 2.4e-05 M, concentration(ATP) 9e-06 to 0.0001 M, concentration(Bicozamycin) 0 to 6e-05 M, Ki(Bicozamycin) 2e-05 M
Escherichia coli: non-chaperonin molecular chaperone ATPase (EC 3.6.4.10).
  ATP + H2O => ADP + Phosphate; rate law Product inhibition; pH 8, 37 °C; concentration(unknown compound) 0.03 mg/ml, Ki(ADP) 3.4e-05 M, concentration(Casein) 0.1 mg/ml, concentration(ADP) 0 to 0.0005 M, concentration(ATP) 0.001 to 0.005 M, concentration(Mg2+) 0.01 M
  H2O + ATP => ADP + Phosphate; rate law Michaelis-Menten; recombinant; pH 8, 37 °C; concentration(ATP) 0 to 0.002 M, Km(ATP) 0.00021 M, concentration(unknown compound) 0.002 mg/ml, Vmax 8.5e-12 mol/s, concentration(Casein) 0.1 mg/ml
Escherichia coli: non-chaperonin molecular chaperone ATPase (EC 3.6.4.10), clpB (P63284). Source: The heat-shock protein ClpB in Escherichia coli is a protein-activated ATPase (PMID 1400361).
  H2O + ATP => Phosphate + ADP; activated by Casein; cofactor Mg2+; rate law Michaelis-Menten; pH 8, 37 °C; concentration(Casein) 0.1 mg/ml, concentration(ATP) 0.001 to 0.005 M, Km(ATP) 0.0011 M, concentration(unknown compound) 0.03 mg/ml, concentration(Mg2+) 0.01 M
Escherichia coli: DNA helicase (EC 3.6.4.12), uvrD (P03018). Source: Characterization of DNA helicase II from a uvrD252 mutant of Escherichia coli (PMID 8419285).
  H2O + ATP => ADP + Phosphate; rate law Michaelis-Menten; recombinant; pH 7.5, 37 °C; concentration(ATP) 2e-05 to 0.001 M, concentration(unknown compound) 1.33e-05 mg/ml, Km(ATP) 5e-05 M
  H2O + ATP => ADP + Phosphate
Escherichia coli: chaperonin ATPase (EC 5.6.1.7), groEL (P0A6F5). Source: A kinetic analysis of the nucleotide-induced allosteric transitions in a single-ring mutant of GroEL (PMID 15111060).
  H2O + ATP => ADP + Phosphate
  ATP + H2O => Phosphate + ADP
  values for mutant Y485W-SR1, pH 7.5, 25.0 °C: Km(ATP) 8.2e-06 M, kcat(ATP) 0.136 s^-1
  values for mutant Y485W-GroEL, pH 7.5, 25.0 °C: Km(ATP) 1.4e-05 M, kcat(ATP) 0.12 s^-1
Escherichia coli: chaperonin ATPase (EC 5.6.1.7), groES (P0A6F9), groEL (P0A6F5). Source: A kinetic analysis of the nucleotide-induced allosteric transitions in a single-ring mutant of GroEL (PMID 15111060).
  ATP + H2O => Phosphate + ADP; inhibited by GroES
  values for mutant Y485W-SR1, pH 7.5, 25.0 °C: Km(ATP) 8.2e-06 M, kcat(ATP) 0.136 s^-1
  values for mutant Y485W-GroEL, pH 7.5, 25.0 °C: Km(ATP) 1.4e-05 M, kcat(ATP) 0.12 s^-1
Escherichia coli: phospholipid-translocating ATPase (EC 7.6.2.1), msbA (P60752). Source: ATPase activity of the MsbA lipid flippase of Escherichia coli (PMID 12119303).
  H2O + ATP => Phosphate + ADP; cofactor Mg2+; rate law Michaelis-Menten; recombinant; pH 7.5, 37 °C; Vmax 6.167e-07 mol s^-1 g^-1, concentration(Mg2+) 0.01 M, Km(ATP) 0.000878 M, concentration(ATP) 0.0001 to 0.003 M
  H2O + ATP => ADP + Phosphate; activated by Di[3-deoxy-D-manno-octulosonyl]-lipid A; cofactor Mg2+; rate law Michaelis-Menten; recombinant; pH 7.5, 37 °C; concentration(ATP) 0.0001 to 0.003 M, concentration(Mg2+) 0.01 M, Km(ATP) 0.000379 M, Vmax 2.567e-06 mol s^-1 g^-1, concentration(Di[3-deoxy-D-manno-octulosonyl]-lipid A) 5e-05 M
Escherichia coli: BC-type polyamine transporter (EC 7.6.2.11), potA (P69874). Source: Spermidine-preferential uptake system in Escherichia coli. ATP hydrolysis by PotA protein and its association with membrane (PMID 7592703).
  ATP + H2O => Phosphate + ADP; cofactor Mg2+
Gallus gallus: adenosinetriphosphatase (EC 3.6.1.3). Source: Studies on the transverse tubule membrane Mg-ATPase. Lectin-induced alterations of kinetic behavior (PMID 3017968).
  ATP + H2O => ADP + Phosphate; tissue skeletal muscle; activated by Mg2+; rate law Negative Hill Cooperativity; pH 7.3, 37 °C; Hill coefficient(ATP) 0.723 ± 0.003, concentration(unknown compound) 0.003 mg/ml, concentration(ATP) 5e-06 to 0.0005 M, concentration(Mg2+) 0.005 M, S_half(ATP) 1.4e-05 M, Vmax 3.972e-05 mol s^-1 g^-1
  ATP + H2O => ADP + Phosphate; tissue skeletal muscle; activated by Mg2+; rate law Substrate inhibition; pH 7.3, 37 °C; concentration(ATP) 0.0005 to 0.005 M, Ki(ATP) 0.0102 M, concentration(Mg2+) 0.005 M
  H2O + ATP => ADP + Phosphate; tissue skeletal muscle; activated by Concanavalin A, Mg2+; rate law Michaelis-Menten; pH 7.3, 37 °C; concentration(Mg2+) 0.005 M, concentration(unknown compound) 0.003 mg/ml, Km(ATP) 0.000166 ± 2.8e-05 M, concentration(ATP) 5e-05 to 0.005 M, Hill coefficient(ATP) 1.02 ± 0.003, concentration(Concanavalin A) 0.01 mg/ml, Vmax 0.0002139 mol s^-1 g^-1
  H2O + ATP => Phosphate + ADP; tissue skeletal muscle; activated by Mg2+; rate law Negative Hill Cooperativity; pH 7.3, 25 °C; concentration(ATP) 5e-06 to 0.0005 M, Hill coefficient(ATP) 0.795 ± 0.003, concentration(unknown compound) 0.003 mg/ml, S_half(ATP) 4.8e-05 ± 1e-05 M, concentration(Mg2+) 0.005 M
  ATP + H2O => Phosphate + ADP; tissue skeletal muscle; activated by Mg2+; rate law Substrate inhibition; pH 7.3, 25 °C; concentration(Mg2+) 0.005 M, concentration(ATP) 0.0005 to 0.005 M, Ki(ATP) 0.0081 M
  H2O + ATP => Phosphate + ADP; tissue skeletal muscle; activated by Mg2+, Concanavalin A; rate law Michaelis-Menten; pH 7.3, 25 °C; concentration(unknown compound) 0.003 mg/ml, concentration(Mg2+) 0.005 M, Km(ATP) 0.000101 ± 1e-05 M, Hill coefficient(ATP) 1 ± 0.003, concentration(ATP) 5e-05 to 0.005 M
  ATP + H2O => Phosphate + ADP; tissue skeletal muscle; activated by Mg2+
  ATP + H2O => Phosphate + ADP; tissue skeletal muscle; activated by Concanavalin A, Mg2+
Glycine max: acid phosphatase (EC 3.1.3.2), PAP (Q09131). Source: Binuclear metal centers in plant purple acid phosphatases: Fe-Mn in sweet potato and Fe-Zn in soybean (PMID 10510276).
  H2O + ATP => Phosphate + ADP; tissue seed; cofactor Fe3+, Zn2+; 25 °C; Km(ATP) 5e-06 ± 1e-06 M, kcat/Km(ATP) 1.3e+07 M^-1 s^-1, kcat 65 ± 5 s^-1
Helicobacter pylori: adenosinetriphosphatase (EC 3.6.1.3).
  H2O + ATP => Phosphate + ADP; rate law Michaelis-Menten; pH 6, 30 °C; Vmax 0.005317 ± 0.00035 M s^-1, kcat 0.155 ± 0.02 s^-1, concentration(ATP) 0 to 0.005 M, concentration(unknown compound) 1.2e-08 M, kcat/Km(ATP) 150 M^-1 s^-1, Km(ATP) 0.00102 ± 5e-05 M
Hepatitis C virus (isolate 1): In phosphorous-containing anhydrides (EC 3.6.1).
  H2O + ATP => Phosphate + ADP; rate law Competitive inhibition; recombinant; pH 7, 22 °C; concentration(ADP) 0.0001 M, Km(ATP) 0.00016 M, concentration([BeF3]ADP) 0 to 0.001 M, concentration(ATP) 0.0015 M, concentration(unknown compound) 1e-08 M, Ki([BeF3]ADP) 8.5e-06 ± 3e-06 M
  H2O + ATP => ADP + Phosphate; rate law Competitive inhibition; recombinant; pH 7, 22 °C; concentration(ADP) 0.0001 M, concentration(ATP) 0.0015 M, Km(ATP) 0.00016 M, Ki([AlF4]ADP) 0.00013 ± 4e-05 M, concentration(unknown compound) 1e-08 M, concentration([AlF4]ADP) 0 to 0.001 M
Homo sapiens: enzyme, ABCG2 (Q9UNQ0). Source: Functional characterization of rainbow trout (Oncorhynchus mykiss) Abcg2a (Bcrp) transporter (PMID 27475308).
  ATP + H2O => Phosphate + ADP; activated by Sulfasalazine; rate law Michaelis-Menten; recombinant; pH 7, 37 °C; Km(ATP) 0.00049 ± 8.2e-05 M, Vmax 0.307 ± 0.01383 mol s^-1 g^-1, concentration(ATP) 0 to 0.005 M, concentration(Sulfasalazine) 1e-05 M
  ATP + H2O => ADP + Phosphate; rate law Michaelis-Menten; recombinant; pH 7, 37 °C; concentration(Cholesterol) 0.002 M, Vmax 0.2667 ± 0.02367 mol s^-1 g^-1, concentration(ATP) 0 to 0.005 M, Km(ATP) 0.00107 ± 0.00026 M
  ATP + H2O => ADP + Phosphate; activated by Sulfasalazine; rate law Michaelis-Menten; recombinant; pH 7, 37 °C; Vmax 0.4578 ± 0.03833 mol s^-1 g^-1, concentration(ATP) 0 to 0.005 M, concentration(Cholesterol) 0.002 M, concentration(Sulfasalazine) 1e-05 M, Km(ATP) 0.0007 ± 0.00019 M
  ATP + H2O => ADP + Phosphate; rate law Michaelis-Menten; recombinant; pH 7, 37 °C; Km(ATP) 0.00038 ± 0.000131 M, Vmax 0.23 ± 0.02 mol s^-1 g^-1, concentration(ATP) 0 to 0.005 M
Homo sapiens: glucokinase (EC 2.7.1.2), GCK (P35557). Source: Sugar specificity of human beta-cell glucokinase: Correlation of molecular models with kinetic measurements (PMID 7742312).
  H2O + ATP => Phosphate + ADP; tissue pancreatic beta cell; rate law Substrate inhibition; recombinant; pH 7, 30 °C; Km(ATP) 0.0045 M, concentration(unknown compound) 0.1 mg/ml, concentration(ATP) 0 to 0.02 M, Vmax 7.5e-07 mol s^-1 g^-1
Homo sapiens: alkaline phosphatase (EC 3.1.3.1). Source: Partial purification and some properties of human liver alkaline phosphatase (PMID 945751).
  ATP + H2O => Phosphate + ADP; tissue liver; pH 10, 37 °C; specific enz. activity 0.0001817 mol s^-1 g^-1, Km(ATP) 0.00059 M
  ATP + H2O => ADP + Phosphate; tissue liver; pH 8.5, 37 °C; Km(ATP) 1.69e-05 M, specific enz. activity 0.00012 mol s^-1 g^-1
Homo sapiens: acid phosphatase (EC 3.1.3.2), ACP5 (P13686). Source: Purification and characterization of a tartrate-resistant acid phosphatase from human osteoclastomas (PMID 2775236).
  H2O + ATP => ADP + Phosphate; tissue osteoclastoma cell; rate law Michaelis-Menten; pH 5.7, 25 °C; concentration(ATP) 0.00025 to 0.004 M, kcat 119 s^-1, concentration(unknown compound) 0.00025 to 0.004 M, kcat/Km(ATP) 448 M^-1 s^-1, Km(ATP) 0.000265 M
Homo sapiens: N-acylneuraminate-9-phosphatase (EC 3.1.3.29), NANP (Q8TBE9). Source: Identification of the sequence encoding N-acetylneuraminate-9-phosphate phosphatase (PMID 16237198).
  ATP + H2O => ADP + Phosphate
  values for wildtype polyHis tagged, pH 7.4, 37.0 °C: kcat/Km(ATP) 0.7 M^-1 s^-1
Homo sapiens: Phosphoric diester hydrolases (EC 3.1.4).
  H2O + ATP => ADP + Phosphate; rate law Michaelis-Menten; recombinant; pH 5, 37 °C; Vmax 7.357e-08 ± 3e-09 M s^-1, concentration(unknown compound) 1e-06 M, Km(ATP) 0.0003269 ± 3.387e-05 M, concentration(ATP) 0 to 0.005 M, kcat/Km(ATP) 2258 ± 131.9 M^-1 s^-1, kcat 0.7357 ± 0.033 s^-1
  ATP + H2O => ADP + Phosphate; rate law Michaelis-Menten; recombinant; pH 5, 37 °C; concentration(unknown compound) 1e-09 to 2e-06 M, kcat 54.3 ± 2.672 s^-1, Km(ATP) 0.000174 ± 1.1e-05 M, concentration(Zn2+) 5e-06 M, concentration(ATP) 4.35e-06 to 0.002 M
  ATP + H2O => ADP + Phosphate; rate law Michaelis-Menten; recombinant; pH 7.5, 37 °C; kcat 2.8 ± 0.07 s^-1, concentration(Zn2+) 5e-06 M, concentration(ATP) 4.35e-06 to 0.002 M, Km(ATP) 0.000735 ± 1.4e-05 M, concentration(unknown compound) 1e-09 to 2e-06 M
Homo sapiens: Acting on acid anhydrides (EC 3.6), GET3 (O43681). Source: Biochemical characterization of the human arsenite-stimulated ATPase (hASNA-I) (PMID 9712828).
  ATP + H2O => ADP + Phosphate; recombinant; pH 7.5, 22 °C; Km(ATP) 0.00022 ± 4e-05 M, concentration(ATP) 0.0001 to 0.0008 M, Vmax 2.833e-07 ± 1.667e-08 mol s^-1 g^-1
  ATP + H2O => ADP + Phosphate; activated by Sodium arsenite; recombinant; pH 7.5, 22 °C; Vmax 5.167e-07 ± 5e-08 mol s^-1 g^-1, Km(ATP) 0.00033 ± 7e-05 M, concentration(Sodium arsenite) 0.0001 M, concentration(ATP) 0.0001 to 0.0008 M
Homo sapiens: Acting on acid anhydrides (EC 3.6), ABCB7 (O75027). Source: Evolution of the human mitochondrial ABCB7 2Fe-2S(GS)4 cluster exporter and the molecular mechanism of an E433K disease-causing mutation (PMID 33157103).
  ATP + H2O => ADP + Phosphate; activated by Reduced glutathione
  H2O + ATP => Phosphate + ADP; rate law Michaelis-Menten; recombinant; Km(ATP) 0.0053 ± 0.001 M, concentration(unknown compound) 1.7e-06 M, concentration(ATP) 0 to 0.01 M, Vmax 9.667e-09 ± 6.667e-10 M s^-1
  ATP + H2O => Phosphate + ADP; activated by (Glutathione)4[2Fe(III)-2S] cluster; rate law Michaelis-Menten; recombinant; Km(ATP) 0.00054 ± 0.00023 M, Vmax 1.133e-08 ± 5e-10 M s^-1, concentration(ATP) 0 to 0.025 M, concentration((Glutathione)4[2Fe(III)-2S] cluster) 1e-05 M, concentration(unknown compound) 1.7e-06 M
  H2O + ATP => ADP + Phosphate; activated by (Glutathione)4[2Fe(III)-2S] cluster
  ATP + H2O => ADP + Phosphate; activated by (Glutathione)4[2Fe(III)-2S] cluster
  ATP + H2O => Phosphate + ADP
  H2O + ATP => ADP + Phosphate
  ATP + H2O => Phosphate + ADP; activated by (Glutathione)4[2Fe(III)-2S] cluster
  H2O + ATP => Phosphate + ADP

Reaction: ATP + H2O <-> ADP + Phosphate (SABIO-RK)